Regulon: GlcR regulon
Species: Bifidobacterium dentium Bd1
Database: RegPrecise 3
Biological process: Glucose utilization
Regulator family: BglG
Regulator locus tag: BDP_0483
Regulog: GlcR - Bifidobacteriaceae
Regulator type: Transcription factor
Size: 1 genes in 1 operons
Method: comparative genomics reconstruction; positions are relative to the first gene's start codon

Regulated operons:
Operon ptsG
  Site: AGGGTTGCTAGTC-(8)-GACGCAAGACCTG at -138 (score 9.3)
  ptsG (BDP_0482): PTS system, glucose-specific IIABC component
